Relations of Homo sapiens SLC9A3 in HumanCyc, through Pathway Commons
The pairs below are inferred automatically from reactions and complexes. Any citations are for those, not for the pair itself.

SLC9A3 catalyses a step that follows the step catalysed by ATP1A1 [PMID 2430951, 2477373, 2536298, 2559024, 2581505, 2838329 and 20 more]; ATP1A2 [PMID 2430951, 2477373, 2536298, 2559024, 2581505, 2838329 and 20 more]; ATP1A3 [PMID 2430951, 2477373, 2536298, 2559024, 2581505, 2838329 and 20 more]; ATP1A4 [PMID 2430951, 2477373, 2536298, 2559024, 2581505, 2838329 and 20 more]; ATP1B1 [PMID 2430951, 2477373, 2536298, 2559024, 2581505, 2838329 and 20 more]; ATP1B2 [PMID 2430951, 2477373, 2536298, 2559024, 2581505, 2838329 and 20 more]; ATP1B3 [PMID 2430951, 2477373, 2536298, 2559024, 2581505, 2838329 and 20 more]; FXYD2 [PMID 2430951, 2477373, 2536298, 2559024, 2838329, 7631746 and 12 more]; NKAIN1; NKAIN2; NKAIN3; NKAIN4; SLC24A2 [PMID 2536298, 2581505, 7631746, 7759094, 8199403, 8595899 and 9 more]; SLC24A3 [PMID 2536298, 2581505, 7631746, 7759094, 8199403, 8595899 and 9 more]; SLC24A4; SLC24A5; SLC8A1; SLC8A2 [PMID 2484986, 2536298, 2581505, 7631746, 7759094, 8199403 and 5 more].
SLC9A3 catalyses a step that precedes the step catalysed by ATP1A1 [PMID 2430951, 2477373, 2536298, 2559024, 2581505, 2838329 and 20 more]; ATP1A2 [PMID 2430951, 2477373, 2536298, 2559024, 2581505, 2838329 and 20 more]; ATP1A3 [PMID 2430951, 2477373, 2536298, 2559024, 2581505, 2838329 and 20 more]; ATP1A4 [PMID 2430951, 2477373, 2536298, 2559024, 2581505, 2838329 and 20 more]; ATP1B1 [PMID 2430951, 2477373, 2536298, 2559024, 2581505, 2838329 and 20 more]; ATP1B2 [PMID 2430951, 2477373, 2536298, 2559024, 2581505, 2838329 and 20 more]; ATP1B3 [PMID 2430951, 2477373, 2536298, 2559024, 2581505, 2838329 and 20 more]; FXYD2 [PMID 2430951, 2477373, 2536298, 2559024, 2838329, 7631746 and 12 more]; NKAIN1; NKAIN2; NKAIN3; NKAIN4; SLC24A2 [PMID 2536298, 2581505, 7631746, 7759094, 8199403, 8595899 and 9 more]; SLC24A3 [PMID 2536298, 2581505, 7631746, 7759094, 8199403, 8595899 and 9 more]; SLC24A4; SLC24A5 [PMID 2536298, 7631746, 9933641, 10444453, 16850186, 18166528 and 2 more]; SLC8A1; SLC8A2 [PMID 2484986, 2536298, 2581505, 7631746, 7759094, 8199403 and 5 more].
SLC9A3 controls transport of the chemical sodium(1+) [PMID 2536298, 7631746, 9933641, 10444453, 16850186].